# 6-dehydroglucose reductase
KEGG ortholog K26057
Symbol: smoB, squF
EC: 1.1.1.432

Reactions catalysed:
* D-Glucose + NADP+ <=> 6-Dehydro-D-glucose + NADPH + H+ (R12997)

Pathways:
* Sulfoquinovose metabolism (map00566)
* Metabolic pathways (map01100)

Modules:
* Sulfoquinovose degradation, sulfoquinovose => glucose (M01051)

Functional classification:
* Enzymes > 1. Oxidoreductases > 1.1  Acting on the CH-OH group of donors > 1.1.1  With NAD+ or NADP+ as acceptor > 1.1.1.432  6-dehydroglucose reductase

Cross-references:
* COG: COG4989

References:
* Sharma M et al. Oxidative desulfurization pathway for complete catabolism of sulfoquinovose by bacteria. Proc Natl Acad Sci U S A 119:e2116022119 (2022) doi:10.1073/pnas.2116022119
* Liu J et al. Mechanistically diverse pathways for sulfoquinovose degradation in bacteria. ACS Catal 11:14740-14750 (2021) doi:10.1021/acscatal.1c04321
